Fatty acid biosynthesis in Streptococcus pneumoniae (strain Taiwan19F-14)

Class: Lipid metabolism

Member: Beta-ketoacyl-[acyl-carrier-protein] synthase III, gene fabH (SPT_0454), UniProt C1CPS7, EC 2.3.1.180
  malonyl-[ACP] + acetyl-CoA + H(+) = 3-oxobutanoyl-[ACP] + CO2 + CoA [RHEA:12080]
  Location: Cytoplasm
  Function: Catalyzes the condensation reaction of fatty acid synthesis by the addition to an acyl acceptor of two carbons from malonyl-ACP. Catalyzes the first condensation reaction which initiates fatty acid synthesis and may therefore play a role in governing the total rate of fatty acid production. Possesses both acetoacetyl-ACP synthase and acetyl transacylase activities. Its substrate specificity determines the biosynthesis of branched-chain and/or straight-chain of fatty acids.
  Evidence for the pathway: by sequence model
